# outer membrane lipoprotein carrier protein
KEGG ortholog K03634
Symbol: lolA

[Functional classification]
* KEGG Orthology (KO) > Not Included in Pathway or Brite > Unclassified: signaling and cellular processes > Structural proteins

[Genes in model organisms]
* Escherichia coli K-12 MG1655: lolA
* Pseudomonas aeruginosa PAO1: lolA

[Cross-references]
* COG: COG2834

[References]
* Chen MH et al. Characterization of the RcsC-YojN-RcsB phosphorelay signaling pathway involved in capsular synthesis in Escherichia coli. Biosci Biotechnol Biochem 65:2364-7 (2001) doi:10.1271/bbb.65.2364
